Reaction: 5-Phosphomononucleotides (MNXM488484) + a single stranded DNA (MNXM82158) = Double-Stranded-DNAs (MNXM732080)
Not balanced or not checked.
Compounds:
- 5-Phosphomononucleotides (MNXM488484; seedM:cpd22160), C5H6O9P2*2, charge -4, SMILES [*][C@@H]1[C@H](OP(=O)([O-])[O-])[C@@H](COP(=O)([O-])[O-])O[C@H]1[*]
- a single stranded DNA (MNXM82158; metacycM:Single-Stranded-DNAs), C15H21O19P4*5, charge -4, SMILES [*]OP(=O)([O-])OC[C@H]1O[C@@H]([*])C[C@@H]1OP(=O)([O-])OC[C@H]1O[C@@H]([*])C[C@@H]1OP(=O)([O-])OC[C@H]1O[C@@H]([*])C[C@@H]1OP(=O)([O-])O[*]
- Double-Stranded-DNAs (MNXM732080; seedM:cpd26983), C30H42O38P8*10, charge -8, SMILES [*]OP(=O)([O-])OC[C@H]1O[C@@H]([*])C[C@@H]1OP(=O)([O-])OC[C@H]1O[C@@H]([*])C[C@@H]1OP(=O)([O-])OC[C@H]1O[C@@H]([*])C[C@@H]1OP(=O)([O-])O[*].[*]OP(=O)([O-])OC[C@H]1O[C@@H]([*])C[C@@H]1OP(=O)([O-])OC[C@H]1O[C@@H]([*])C[C@@H]1OP(=O)([O-])OC[C@H]1O[C@@H]([*])C[C@@H]1OP(=O)([O-])O[*]

The same reaction in each source database:
- ModelSEED: Double-Stranded-DNAs = 5-Phosphomononucleotides + Single-Stranded-DNAs

Names: RXN0-5039.c
EC numbers: 3.1.11.-
Source identifiers: ModelSEED rxn26089
MetaNetX MNXR177668
